RAF Kinase Inhibitor Protein (RKIP): Good as Tumour Suppressor, Bad for the Heart
The RAF Kinase Inhibitor Protein (RKIP): Good as Tumour Suppressor, Bad for the Heart. Joshua Abd Alla, et al. Cells. 2022 Feb;11(4):654. PMC8869954, F1

Overview of RKIP-mediated functions induced by inhibition of RAF1, GRK2 and other kinases. RKIP-mediated kinase inhibition leads to signal inhibition and signal sensitisation. Kinase inhibition by RKIP (RAF1 kinase inhibitor protein) leads to inhibition of the RAF1-MEK1/2-ERK1/2 pathway and NFKB, NOTCH1 and STAT3 pathways. By inhibition of P38 (MAPK14), RKIP enhances GSK3B activity, and RKIP-mediated inhibition of GRK2 sensitises signalling stimulated by G protein-coupled receptors, GPCRs (NIK, NF-kappa beta-inducing kinase; IKKA and IKKB, inhibitor of nuclear factor kappa B kinase subunit alpha and beta; TAK1, transforming growth factor-beta-activated kinase 1; JAK1/2, Janus kinase 1 and 2; STAT3, signal transducer and activator of transcription 3; GSK3B, glycogen synthase kinase 3 beta; MAPK14, mitogen-activated protein kinase 14, P38 MAP kinase; GRK2, G protein-coupled receptor kinase 2).

Text mining of the figure suggests these Homo sapiens genes: RAF1, MYC, NOTCH1, SRC, JAK1, STAT3, MAPK14, GSK3B, GRK2
